A KEGG ortholog group

Reactions catalysed
  2 Reduced ferredoxin + Acetyl-CoA + CO2 + 2 H+ <=> 2 Oxidized ferredoxin + Pyruvate + CoA (R01196)
  Pyruvate + CoA + Oxidized flavodoxin <=> Acetyl-CoA + CO2 + Reduced flavodoxin (R10866)

Pathways
  Glycolysis / Gluconeogenesis (map00010)
  Citrate cycle (TCA cycle) (map00020)
  Pyruvate metabolism (map00620)
  Butanoate metabolism (map00650)
  Carbon fixation pathways in prokaryotes (map00720)
  Metabolic pathways (map01100)
  Biosynthesis of secondary metabolites (map01110)
  Microbial metabolism in diverse environments (map01120)
  Carbon metabolism (map01200)
  2-Oxocarboxylic acid metabolism (map01210)

Modules
  Reductive citrate cycle (Arnon-Buchanan cycle) (M00173)
  Pyruvate oxidation, pyruvate => acetyl-CoA (M00307)

Functional classification
  Enzymes > 1. Oxidoreductases > 1.2  Acting on the aldehyde or oxo group of donors > 1.2.7  With an iron-sulfur protein as acceptor > 1.2.7.1  pyruvate synthase (ferredoxin)
  Enzymes > 1. Oxidoreductases > 1.2  Acting on the aldehyde or oxo group of donors > 1.2.8  With a flavin or flavoprotein as acceptor > 1.2.8.1  pyruvate synthase (flavodoxin)
  Enzymes of 2-oxocarboxylic acid metabolism [br01601.html] > 2-Oxoacid oxidizing enzymes

The ortholog described above: pyruvate-ferredoxin/flavodoxin oxidoreductase
KEGG ortholog K03737
Symbol: por, nifJ
EC: 1.2.7.1, 1.2.8.1

Genes in model organisms
  Escherichia coli K-12 MG1655: ydbK
  Synechocystis sp. PCC 6803: nifJ

Cross-references
  COG: COG0674 COG1013 COG1014
  GO: 0043873

References
  Shah VK et al. Electron transport to nitrogenase. Purification and characterization of pyruvate:flavodoxin oxidoreductase. The nifJ gene product. J Biol Chem 258:12064-8 (1983) PMID:6352705
  Nakayama T et al. Escherichia coli pyruvate:flavodoxin oxidoreductase, YdbK - regulation of expression and biological roles in protection against oxidative stress. Genes Genet Syst 88:175-88 (2013) doi:10.1266/ggs.88.175
  Pieulle L et al. Isolation and characterization of the pyruvate-ferredoxin oxidoreductase from the sulfate-reducing bacterium Desulfovibrio africanus. Biochim Biophys Acta 1250:49-59 (1995) PMID:7612653
